Retinoids in the visual cycle: role of the retinal G protein-coupled receptor
Retinoids in the visual cycle: role of the retinal G protein-coupled receptor. Elliot H. Choi, et al. J Lipid Res. 2021;62:100040. PMC7910522, F3

Photic chromophore regeneration mediated by RGR in the RPE. The classical retinoid (visual) cycle regenerates 11-cis-retinal through a series of enzymatic steps independent of light. At a critical point of the retinoid cycle lies RPE65, which isomerizes all-trans-REs to 11-cis-retinol. Through a photoisomerization cycle RGR further contributes to the regeneration of 11-cis-retinal upon illumination. CRALBP binds to 11-cis-retinal generated from either pathway and protects it from re-isomerization. The resulting 11-cis-retinal is transported to the rods and cones to regenerate rhodopsin and cone opsins, respectively. The isomerase (RPE65) and the photoisomerase (RGR) act in concert to maintain vertebrate vision.

Automatic matches of the figure's words to Homo sapiens gene names (unchecked): LRAT, RDH8, RPE65, RPE, RDH5
Automatic matches of the figure's words to Mus musculus gene names (unchecked): Lrat, Rdh8, Rpe65, Rpe, Rdh5
